Text mining of the figure suggests these Homo sapiens genes: HLA-DRB1, GNMT, GAMT, GAA

Caption: Overview of Cr metabolism and the methionine cycle. In the first, rate-limiting step of Cr biosynthesis, GAA is formed from arginine and glycine by AGAT (); in the rat, this reaction occurs primarily in the kidney (). Dietary Cr (primarily from meat) leads to pretranslational inhibition of AGAT (), thereby inhibiting endogenous Cr biosynthesis. GAA is transported to the liver, where it is methylated by GAMT to generate Cr, with SAM as the methyl donor (). The byproduct of this methylation reaction (and others) is SAH. SAH is hydrolyzed to generate Hcys. Hcys can be remethylated to methionine by MS, with 5-mTHF as the methyl donor, or it can be directed to the transsulfuration pathway through which it is ultimately catabolized. 5-mTHF also reduces Hcys by inhibition of GNMT, a major consumer of SAM (). Cr, whether derived from endogenous biosynthesis or dietary sources, is transported to tissues with high energy requirements such as the skeletal muscle, heart, and brain, where it is phosphorylated to PCr (). PCr is used for the regeneration of ATP during intensive exercise. Cr and PCr are converted nonenzymatically at a constant rate to Crn, which is then excreted in the urine (). AGAT, arginine:glycine amidinotransferase; Cr, creatine; Crn, creatinine; GAA, guanidinoacetate; GAMT, guanidinoacetate methyltransferase; GNMT, glycine N-methyltransferase; Hcys, homocysteine; MS, methionine synthase; PCr, phosphorylcreatine; SAH, s-adenosylhomocysteine; SAM, s-adenosylmethionine; Sar, sarcosine; 5-mTHF, 5-methyltetrahydrofolate. Drawings by Brandilyn A Peters; reproduced with permission.
Paper: Low-Dose Creatine Supplementation Lowers Plasma Guanidinoacetate, but Not Plasma Homocysteine, in a Double-Blind, Randomized, Placebo-Controlled Trial. Brandilyn A Peters, et al. J Nutr. 2015 Oct;145(10):2245-2252. PMC4580963, FIGURE 1
Pathway figure: Overview of Cr metabolism and the methionine cycle
